Reaction: S-adenosyl-L-methionine:baeocystin N-methyltransferase
KEGG reaction R11936

Equation
S-Adenosyl-L-methionine + Baeocystin <=> S-Adenosyl-L-homocysteine + Psilocybin

Compounds
* S-Adenosyl-L-methionine (C00019, C15H22N6O5S)
* S-Adenosyl-L-homocysteine (C00021, C14H20N6O5S)
* Psilocybin (C07576, C12H17N2O4P)
* Baeocystin (C21779, C11H15N2O4P)

Substrate-product pairs
* Psilocybin / Baeocystin (RC00181)

Pathways
* Indole alkaloid biosynthesis (map00901)
* Metabolic pathways (map01100)
* Biosynthesis of secondary metabolites (map01110)

Modules
* Psilocybin biosynthesis, tryptophan => psilocybin (M00962)

Enzymes
* psilocybin synthase (EC 2.1.1.345)

Orthologs
* psilocybin synthase (PSIM, K22436)

Cross-references
* RHEA: 55579
